# N-Acetyllactosamine
KEGG glycan G00246
Also called: (Gal)1 (GlcNAc)1

Properties:
  Mass: 383.4
  Composition: (Gal)1 (GlcNAc)1

Comment:
  Same as: C00611

References:
  Previato JO et al. Structural characterization of the major glycosylphosphatidylinositol membrane-anchored glycoprotein from epimastigote forms of Trypanosoma cruzi Y-strain. J Biol Chem 270:7241-50 (1995) PMID:7706263
  Todeschini AR et al. Structure of O-glycosidically linked oligosaccharides from glycoproteins of Trypanosoma cruzi CL-Brener strain: evidence for the presence of O-linked sialyl-oligosaccharides. Glycobiology 11:47-55 (2001) PMID:11181561
  Wu AM. Carbohydrate structural units in glycoproteins and polysaccharides as important ligands for Gal and GalNAc reactive lectins. J Biomed Sci 10:676-88 (2003) PMID:14631106
